Soluble variant-surface-glycoprotein (cpd12525) in ModelSEED biochemistry

formula C60H102N4O49PR2, charge 1, mass 1693.0

KEGG C04342

Formed in:
- H2O + 1,2-Didecanoyl-sn-phosphatidylinositol <=> 1,2-Didecanoylglycerol + Soluble variant-surface-glycoprotein (rxn06697, EC 4.6.1.14)
- Variant-surface-glycoprotein 1,2-dimyristyl-sn-phosphatidylinositol <=> Soluble variant-surface-glycoprotein + 1,2-Dimyristyl-sn-glycerol (rxn11607, EC 4.6.1.14)